Equation: (ethylene terephthalate)(n) + H2O = (ethylene terephthalate)(n-1) + 4-[(2-hydroxyethoxy)carbonyl]benzoate + H(+)
Left side:
- (ethylene terephthalate)(n): POLYMER:12420; formula HO(C10H8O4)n, charge (-1)(0)n; polymer of CHEBI:131701
- H2O [water]: CHEBI:15377; formula H2O, charge 0; SMILES O
Right side:
- (ethylene terephthalate)(n-1): POLYMER:12421; formula HO(C10H8O4)n-1, charge (-1)(0)n-1; polymer of CHEBI:131701
- 4-[(2-hydroxyethoxy)carbonyl]benzoate: CHEBI:131704; formula C10H9O5, charge -1; SMILES O=C([O-])c1ccc(C(=O)OCCO)cc1
- H(+) [hydron]: CHEBI:15378; formula H, charge 1; SMILES [H+]
Status: approved, chemically balanced.

Enzymes curated in Swiss-Prot (11 proteins, 6 organisms):
- Pseudideonella sakaiensis (Ideonella sakaiensis): ISF6_4831 (A0A0K8P6T7; physiological direction left-to-right; experimental; PMID:26965627, PMID:29235460, PMID:29374183, PMID:29603535, PMID:29666242, PMID:32269349)
- Thermobifida cellulosilytica: cut1 (E9LVH8; physiological direction left-to-right; experimental; PMID:23592055, PMID:28671263); cut2 (E9LVH9; physiological direction left-to-right; experimental; PMID:23592055, PMID:28671263)
- Thermobifida fusca (Thermomonospora fusca): cut_1 (G8GER6; physiological direction left-to-right; experimental; PMID:25545638, PMID:32269349); cut2 (Q6A0I4; physiological direction left-to-right; experimental; PMID:25545638, PMID:31690819, PMID:32269349)
- Thermobifida fusca (strain YX): TfH (Q47RJ6; physiological direction left-to-right; experimental; PMID:21751386, PMID:25545638); Tfu_0882 (Q47RJ7; physiological direction left-to-right; experimental; PMID:25545638)
- Unknown prokaryotic organism: (A0AA82WPD4; physiological direction left-to-right; experimental; PMID:34129279, PMID:37019924); (G9BY57; experimental; PMID:22194294, PMID:32269349)
- Thermobifida alba (Thermomonospora alba): est1 (D4Q9N1; physiological direction left-to-right; curator inference; PMID:25910960); est2 (F7IX06; physiological direction left-to-right; curator inference; PMID:20393707, PMID:22183084)

Literature: PMID:29666242, PMID:29603535, PMID:26965627, PMID:29235460, PMID:29374183

Enzyme classification: EC 3.1.1.101, poly(ethylene terephthalate) hydrolase
Cross-references: MetaCyc RXN-17825; KEGG R11540
Rhea entry RHEA:49528.
